Organism: Homo sapiens
Category: Metabolite Pathway / Drug Action

Compounds and other labels in the diagram
Rasagiline

Pathway: Rasagiline Drug Metabolism Action Pathway (SMP0143731, PW145399)